A biochemical reaction

## Equation
Amino acid + 2-Oxo acid <=> Amino acid + 2-Oxo acid

## Compounds
- Amino acid (C00045, C2H4NO2R)
- 2-Oxo acid (C00161, C2HO3R)

Name of this reaction: amino acid:2-oxo-acid aminotransferase
KEGG reaction R08679
